TMF1: pathway-derived functional interactions
Reactome functional interaction network. Organism: Homo sapiens.

- TMF1 is acted on by [activation] RAB43.
- TMF1 is functionally linked, without direction, to [same complex, shared input] ARFRP1, ARL1, COG1, COG2, COG3, COG4, COG5, COG6, COG7, COG8, RAB6A, RGP1, RIC1, STX16, STX6, SYS1, VAMP4, VPS51, VPS52, VPS53, VPS54, VTI1A.
- TMF1 is functionally linked, without direction, to [same reaction] AR.